Pathway figure: Lactoferrin and Its Potential Impact for the Relief of Pain: A Preclinical Approach
Paper: Lactoferrin and Its Potential Impact for the Relief of Pain: A Preclinical Approach. Beatriz Godínez-Chaparro, et al. Pharmaceuticals (Basel). 2021 Sep;14(9):868. PMC8468947, F2

Caption: Presumable anti-hyperalgesic activity of bovine lactoferrin (bLf) through the nitric oxide (NO)–cyclic guanine monophosphate (cGMP)–ATP-sensitive K+ channel signaling pathway. NO has an anti-nociceptive effect based on the formation of cGMP via guanylate cyclase activation. Production of cGMP leads to cGMP-dependent protein kinase (PKG) phosphorylation and the concomitant opening of ATP-sensitive K+ channels. Activation of ATP-sensitive K+ channels increases the intracellular K+ levels that, in turn, drive hyperpolarization of the neuron, and therefore relieves nociception and reestablishes the basal threshold of the neuron. bLf may exert its anti-hyperalgesic effect by activating the NO–cGMP–ATP- sensitive K+ channel signaling pathway. This figure was created with Biorender.com.
